Category: NHS family
Organism: Homo sapiens
Source: HGNC, mainclass

Members (4):
1. NHS, NHSL1, NHSL2, NHSL3